Deoxycytidine triphosphate deaminase (dcd, b2065, UniProt P28248); also called dCTP deaminase

Organism: Escherichia coli K-12 MG1655
EC: 3.5.4.13
Location: Cytoplasmic
General function: Involved in dCTP deaminase activity
Specific function: dCTP + H(2)O = dUTP + NH(3)

Metabolites
Ammonia; Ammonium; Cytidine triphosphate; dCTP; Deoxyuridine triphosphate; Hydrogen ion; Uridine triphosphate; Water

Gene Ontology
Function: binding; catalytic activity; dCTP deaminase activity; hydrolase activity; hydrolase activity, acting on carbon-nitrogen (but not peptide) bonds; hydrolase activity, acting on carbon-nitrogen (but not peptide) bonds, in cyclic amidines; protein binding
Process: cellular nitrogen compound metabolic process; dUTP biosynthetic process; dUTP metabolic process; metabolic process; nitrogen compound metabolic process; nucleobase, nucleoside and nucleotide metabolic process; nucleobase, nucleoside, nucleotide and nucleic acid metabolic process; nucleoside phosphate metabolic process; nucleotide metabolic process; pyrimidine deoxyribonucleoside triphosphate biosynthetic process; pyrimidine deoxyribonucleoside triphosphate metabolic process; pyrimidine nucleoside triphosphate biosynthetic process; pyrimidine nucleoside triphosphate metabolic process; pyrimidine nucleotide biosynthetic process; pyrimidine nucleotide metabolic process

References
PMID 9278503, PMID 16738553, PMID 9097040, PMID 1324907